Ortholog: Influenza C virus hemagglutinin-esterase-fusion glycoprotein
KEGG ortholog K19253
Symbol: HE, HEF
EC: 3.1.1.53

Functional classification:
* KEGG Orthology (KO) > Brite Hierarchies > Viral protein families > Viral proteins
* KEGG Orthology (KO) > Brite Hierarchies > Viral protein families > Viral fusion proteins
* Enzymes > 3. Hydrolases > 3.1  Acting on ester bonds > 3.1.1  Carboxylic-ester hydrolases > 3.1.1.53  sialate O-acetylesterase
* Viral proteins > -ssRNA viruses > Influenza virus
* Viral fusion proteins > Class I fusion proteins > Orthomyxoviridae
* Virus entry [br03220.html] > Viral entry protein - non-protein receptor interactions

Cross-references:
* GO: 0001681

References:
* Muraki Y et al. Identification of an amino acid residue on influenza C virus M1 protein responsible for formation of the cord-like structures of the virus. J Gen Virol 85:1885-93 (2004) doi:10.1099/vir.0.79937-0
* Herrler G and Klenk HD. Structure and function of the HEF glycoprotein of influenza C virus. Adv Virus Res 40:213-34 (1991) PMID:1957719
